Regulated operon: ytkD
Organism: Bacillus subtilis 168
Source: DBTBS 4.1

Genes
Genes Synonyms Direction Genome position Function COG ID
ytkD
- 3134983..3135459 COG1051F

Operon evidence: Genome analysis
Reference: Lapidus A, et al. (1997)

Promoters

Binding factor Regulation Location Absolute position Binding seq.(cis-element) Experimental evidence
SigA Promoter -40:+5 3135487..3135531 AAAGGCTTCCGAAGAAACGTAACTGTGGTATGATGTATGGAAGAT Ramirez MI, et al. (2004): PE NB RT-PCR
SigF Promoter -45:+7 3135534..3135585 GCTAGTCTGCATGCAGAACCTGACGGCGTGCTGGGTTTCCCTTATTTTTTGA Ramirez MI, et al. (2004): PE NB RT-PCR

Terminator

Terminator sequence Absolute position Position from stop codon Free energy [kcal/mol] Downstream of
AAAAACCCGGCACATGTGCCGGGTTTTTTATGTCCTCC
     >>>>>>>    <<<<<<<
3134961..3134978
5..22
-14.6
ytkD
